Curated chemical-gene interactions, Comparative Toxicogenomics Database
Organism: Canis lupus familiaris

Effects on cell and tissue processes:
- [Pyridoxine co-treated with the compound] results in increased regulation of heart rate, in Heart (PMID 235268)

Compound: Dimenhydrinate (MeSH D004111)
